# 5-Acetylamino-6-formylamino-3-methyluracil <=> 5-Acetylamino-6-amino-3-methyluracil
KEGG reaction R07941

## Equation
5-Acetylamino-6-formylamino-3-methyluracil <=> 5-Acetylamino-6-amino-3-methyluracil

## Compounds
- 5-Acetylamino-6-formylamino-3-methyluracil (C16365, C8H10N4O4)
- 5-Acetylamino-6-amino-3-methyluracil (C16366, C7H10N4O3)

## Substrate-product pairs
- 5-Acetylamino-6-formylamino-3-methyluracil / 5-Acetylamino-6-amino-3-methyluracil (RC00263)

## Pathways
- Caffeine metabolism (map00232)

## Comment
- non enzymatic decomposition
